5-(5-(4-fluoro-2-hydroxyphenyl)furan-2-ylmethylene)thiazolidine-2,4-dione
Mus musculus, Comparative Toxicogenomics Database, MeSH C512438

Interactions in context:
- 5-(5-(4-fluoro-2-hydroxyphenyl)furan-2-ylmethylene)thiazolidine-2,4-dione inhibits the reaction [Toluene 2,4-Diisocyanate results in decreased secretion of IL10 protein] (PMID 33711354)
- 5-(5-(4-fluoro-2-hydroxyphenyl)furan-2-ylmethylene)thiazolidine-2,4-dione promotes the reaction [Toluene 2,4-Diisocyanate results in increased secretion of IL6 protein] (PMID 33711354)

Effects on cell and tissue processes:
- 5-(5-(4-fluoro-2-hydroxyphenyl)furan-2-ylmethylene)thiazolidine-2,4-dione promotes the reaction [Toluene 2,4-Diisocyanate results in increased eosinophil migration], in Lung (PMID 33711354)
- 5-(5-(4-fluoro-2-hydroxyphenyl)furan-2-ylmethylene)thiazolidine-2,4-dione promotes the reaction [Toluene 2,4-Diisocyanate results in increased leukocyte migration involved in inflammatory response], in Lung (PMID 33711354)
- 5-(5-(4-fluoro-2-hydroxyphenyl)furan-2-ylmethylene)thiazolidine-2,4-dione promotes the reaction [Toluene 2,4-Diisocyanate results in increased neutrophil migration], in Lung (PMID 33711354)
